Text mining of the figure suggests these Homo sapiens genes: IL1B, IRS2, PDK1, MTOR, FOXO1, PC

Caption: Molecular mechanism of inflammatory adipokines involved in the pathogenesis of diabetic associated fatty liver disorders via suppression of insulin signaling resulting in insulin resistance. PI3K-AKT signaling pathway regulates metabolic processes such as glucose uptake (muscle and adipocytes), glycogen synthesis (muscle and liver), protein synthesis (muscle and liver), and gluconeogenesis (liver). Inflammatory adipokines, TNF-a, IL-6, LPS, and saturated free fatty acid, activate inhibitory molecules such as SOCS and JNK to suppress insulin signaling resulting in insulin resistance. PI3K dependent PDK1 activation is negatively regulated by phosphor lipid phosphatase such as phosphatase and tensin homolog (PTEN) that degrade PIP3. IRS2, insulin receptor substrate-2; FOXO1, Forkhead box protein O1; PC, pyruvate carboxylase; PEPCK, phosphoenolpyruvate carboxykinase; G6Pase, glucose-6-phosphatase; PIP3, phosphatidyl inositol (3, 4, 5)-triphosphate; Th17, T helper 17 cells; DMPs, damage-associated molecular patterns; MAPK, Ras-mitogen-activated protein kinase; PI3K-AKT, phosphatidyl inositol 3-kinase; PKB, protein kinase B.
Paper: Molecular and Pathological Events Involved in the Pathogenesis of Diabetes-Associated Nonalcoholic Fatty Liver Disease. Onkar Bedi, et al. J Clin Exp Hepatol. 2019 Sep-Oct;9(5):607-618. PMC6823706, F3
Pathway figure: Molecular mechanism of inflammatory adipokines involved in the pathogenesis of diabetic associated fatty liver disorders via suppression of insulin signaling resulting in insulin resistance
